MNXR182270: RXN-7763.c.metaexp.DCDP_DCTP

Reaction: phytyl phosphate (MNXM12689) + dCTP (MNXM360) = dCDP (MNXM411) + phytyl diphosphate (MNXM741281)
Mass and charge balanced.
Compounds:
- phytyl phosphate (MNXM12689; chebi:75483), C20H39O4P, charge -2, SMILES C/C(=C\COP(=O)([O-])[O-])CCC[C@H](C)CCC[C@H](C)CCCC(C)C
- dCTP (MNXM360; chebi:61481), C9H12N3O13P3, charge -4, SMILES NC1=NC(=O)N([C@H]2C[C@H](O)[C@@H](COP(=O)([O-])OP(=O)([O-])OP(=O)([O-])[O-])O2)C=C1
- dCDP (MNXM411; chebi:58593), C9H12N3O10P2, charge -3, SMILES NC1=NC(=O)N([C@H]2C[C@H](O)[C@@H](COP(=O)([O-])OP(=O)([O-])[O-])O2)C=C1
- phytyl diphosphate (MNXM741281; chebi:75434), C20H39O7P2, charge -3, SMILES C/C(=C\COP(=O)([O-])OP(=O)([O-])[O-])CCC[C@H](C)CCC[C@H](C)CCCC(C)C
EC numbers: 2.7.4.-

The same reaction in each source database:
- ModelSEED rxn37296 (RXN-7763.c.metaexp.DCDP_DCTP): H+ + dCTP + phytolmonophosphate = dCDP + Phytyl diphosphate
- ModelSEED rxn37306 (RXN-7763.d.metaexp.DCDP_DCTP): H+ + dCTP + phytolmonophosphate = dCDP + Phytyl diphosphate
- ModelSEED rxn37316 (RXN-7763.e.metaexp.DCDP_DCTP): H+ + dCTP + phytolmonophosphate = dCDP + Phytyl diphosphate
